Organism: not recorded

## Reactions catalysed
S-Adenosylmethionine + Niacinamide + Hydrogen Ion => S-Adenosylhomocysteine + 1-Methylnicotinamide

Enzyme or complex: Nicotinamide N-methyltransferase (Uncharacterized protein, XELAEV_18035533mg, UniProt A0A1L8FLR7)